MNXR144719: myristoyl-lipoteichoic acid synthesis (n=24), linked, glucose substituted

Reaction: 24 UDP + Myristoyllipoteichoic acid (n=24), linked, glucose substituted = 24 UDP-alpha-D-glucose + Myristoyllipoteichoic acid (n=24), linked, unsubstituted
Not balanced or not checked.
EC numbers: 2.4.1.52 (poly(glycerol-phosphate) alpha-glucosyltransferase)

The same reaction in each source database:
- ModelSEED rxn10299 (myristoyl-lipoteichoic acid synthesis (n=24), linked, glucose substituted): 24 UDP-glucose + Myristoyllipoteichoic acid (n=24), linked, unsubstituted = 24 UDP + Myristoyllipoteichoic acid (n=24), linked, glucose substituted
